MNXR160090: O antigen flippase

Reaction: Cytoplasmic O antigen group O:66 repeat unit on undecaprenyl diphosphate carrier [side 1] = Cytoplasmic O antigen group O:66 repeat unit on undecaprenyl diphosphate carrier [side 2]
Mass and charge balanced. Transport between compartments.
Compounds:
- Cytoplasmic O antigen group O:66 repeat unit on undecaprenyl diphosphate carrier (MNXM1094358; biggM:udcdpgalnac_a1_3_b1_3_glc_a1_4_gal_a1_6_gal)

The same reaction in each source database:
- BiGG OA66F (O antigen flippase): Cytoplasmic O antigen group O:66 repeat unit on undecaprenyl diphosphate carrier [periplasm] = Cytoplasmic O antigen group O:66 repeat unit on undecaprenyl diphosphate carrier [cytosol]
